Organism: Debaryomyces hansenii (strain ATCC 36239 / CBS 767 / BCRC 21394 / JCM 1990 / NBRC 0083 / IGC 2968) (Yeast) (Torulaspora hansenii)

Member: GPI mannosyltransferase 3, gene GPI10 (DEHA2G21010g), UniProt Q6BH65, EC 2.4.1.-
  Location: Endoplasmic reticulum membrane; Multi-pass membrane protein
  Function: Mannosyltransferase involved in glycosylphosphatidylinositol-anchor biosynthesis. Transfers the third mannose to Man2-GlcN-acyl-PI during GPI precursor assembly (By similarity).
Member: Glycosylphosphatidylinositol anchor biosynthesis protein 11, gene GPI11 (DEHA2G17886g), UniProt Q6BHK4
  Location: Endoplasmic reticulum membrane; Multi-pass membrane protein
  Function: Acts in the GPI biosynthetic pathway between GlcNAc-PI synthesis and GPI transfer to protein.
Member: GPI mannosyltransferase 1, gene GPI14 (DEHA2G18216g), UniProt Q6BHI9, EC 2.4.1.-
  Location: Endoplasmic reticulum membrane; Multi-pass membrane protein
  Function: Mannosyltransferase involved in glycosylphosphatidylinositol-anchor biosynthesis. Transfers the first alpha-1,4-mannose to GlcN-acyl-PI during GPI precursor assembly. Required for cell wall integrity (By similarity).
Member: GPI mannosyltransferase 2, gene GPI18 (DEHA2D12628g), UniProt Q6BRZ9, EC 2.4.1.-
  Location: Endoplasmic reticulum membrane; Multi-pass membrane protein
  Function: Mannosyltransferase involved in glycosylphosphatidylinositol-anchor biosynthesis. Transfers the second mannose to the glycosylphosphatidylinositol during GPI precursor assembly (By similarity).
Member: GPI-anchored wall transfer protein 1, gene GWT1 (DEHA2C16082g), UniProt Q6BTT3, EC 2.3.-.-
  Location: Endoplasmic reticulum membrane; Multi-pass membrane protein
  Function: Probable acetyltransferase, which acetylates the inositol ring of phosphatidylinositol during biosynthesis of GPI-anchor.
Member: GPI ethanolamine phosphate transferase 2, gene LAS21 (DEHA2A04378g), UniProt Q6BZ57, EC 2.-.-.-
  Location: Endoplasmic reticulum membrane; Multi-pass membrane protein
  Function: Ethanolamine phosphate transferase involved in glycosylphosphatidylinositol-anchor biosynthesis. Transfers ethanolamine phosphate to the GPI second mannose (By similarity).
Member: GPI ethanolamine phosphate transferase 1, gene MCD4 (DEHA2B12012g), UniProt Q6BWE3, EC 2.-.-.-
  Location: Endoplasmic reticulum membrane; Multi-pass membrane protein
  Function: Ethanolamine phosphate transferase involved in glycosylphosphatidylinositol-anchor biosynthesis. Transfers ethanolamine phosphate to the first alpha-1,4-linked mannose of the glycosylphosphatidylinositol precursor of GPI-anchor (By similarity).
Member: Protein PBN1, gene PBN1 (DEHA2F17512g), UniProt Q6BKZ8
  Location: Endoplasmic reticulum membrane; Single-pass type III membrane protein
  Function: Required for proper folding and/or the stability of a subset of proteins in the endoplasmic reticulum. Component of glycosylphosphatidylinositol-mannosyltransferase 1 which transfers the first of the 4 mannoses in the GPI-anchor precursors during GPI-anchor biosynthesis. Probably acts by stabilizing the mannosyltransferase GPI14 (By similarity).
Member: GPI mannosyltransferase 4, gene SMP3 (DEHA2G04114g), UniProt Q6BJ96, EC 2.4.1.-
  Location: Endoplasmic reticulum membrane; Multi-pass membrane protein
  Function: Alpha-1,2-mannosyltransferase involved in glycosylphosphatidylinositol-anchor biosynthesis. Transfers a fourth mannose to trimannosyl-GPIs during GPI precursor assembly. The presence of a fourth mannose in GPI is essential in fungi (By similarity).

Pathway: glycosylphosphatidylinositol-anchor biosynthesis (glycolipid biosynthesis) in Debaryomyces hansenii (strain ATCC 36239 / CBS 767 / BCRC 21394 / JCM 1990 / NBRC 0083 / IGC 2968) (Yeast) (Torulaspora hansenii).
